Chorismate biosynthesis in Clostridium botulinum (strain Loch Maree / Type A3)

Class: Metabolic intermediate biosynthesis

Sub-pathway: chorismate from D-erythrose 4-phosphate and phosphoenolpyruvate
Step 3 of 7: 3-dehydroquinate dehydratase, gene aroQ (CLK_1288), UniProt B1KT66, EC 4.2.1.10
  3-dehydroquinate = 3-dehydroshikimate + H2O [RHEA:21096]
  Function: Catalyzes a trans-dehydration via an enolate intermediate.
  Evidence for the pathway: by sequence model
Step 4 of 7: Shikimate dehydrogenase (NADP(+)), gene aroE (CLK_1923), UniProt B1KX91, EC 1.1.1.25
  shikimate + NADP(+) = 3-dehydroshikimate + NADPH + H(+) [RHEA:17737]
  Evidence for the pathway: by sequence model
Step 5 of 7: Shikimate kinase, gene aroK (CLK_1289), UniProt B1KT67, EC 2.7.1.71
  shikimate + ATP = 3-phosphoshikimate + ADP + H(+) [RHEA:13121]
  Cofactors: Mg(2+)
  Location: Cytoplasm
  Evidence for the pathway: by sequence model
